Regulation of mitochondrial dynamics by proteolysis
Quality control of mitochondria: protection against neurodegeneration and ageing. Takashi Tatsuta, et al. EMBO J. 2008 Jan 23;27(2):306-314. PMC2234350, Figure 4

Regulation of mitochondrial dynamics by proteolysis. (A) Degradation of the yeast mitofusin Fzo1 can occur along two independent pathways. Constitutive turnover is dependent on the F-box protein Mdm30. Fzo1 turnover induced by cell cycle arrest (in the presence of α-factor) is mediated by UPS but does not require Mdm30. (B) Alternative topogenesis of Mgm1. Proteolytic conversion of L-Mgm1 to S-Mgm1 by the rhomboid protease Pcp1 depends on the mitochondrial membrane potential (ΔΨ), matrix ATP, and the mitochondrial import motor (PAM). (C) Model for the processing of OPA1 in mammalian mitochondria. After processing of newly imported OPA1 by MPP, long and short isoforms of OPA1 are generated by constitutive (left pathway) and inducible (right pathway) cleavage at sites 2 and site 1, respectively. m- and i-AAA proteases and PARL have been linked to OPA1 processing, but the exact proteolytic pathways remained speculative.

Automatic matches of the figure's words to Homo sapiens gene names (unchecked): PARL, WDTC1, OPA1
